tuba1a (ZFIN:ZDB-GENE-090507-4)
GO-CAM causal activity model. Organism: Danio rerio.

Annotated activities:
- tuba1a acts causally upstream of or within optic nerve formation [mutant phenotype: PMID 20123021]
- tuba1a acts causally upstream of or within negative regulation of apoptotic process [mutant phenotype: PMID 20123021]